RHEA:30087: (S)-2-hydroxyglutarate + FAD + H(+) = FADH2 + 2-oxoglutarate

Left side:
- (S)-2-hydroxyglutarate [(S)-2-hydroxyglutarate(2−)]: CHEBI:16782; formula C5H6O5, charge -2; SMILES O=C([O-])CC[C@H](O)C(=O)[O-]
- FAD [FAD(3−)]: CHEBI:57692; formula C27H30N9O15P2, charge -3; SMILES Cc1cc2nc3c(=O)[n-]c(=O)nc-3n(C[C@H](O)[C@H](O)[C@H](O)COP(=O)([O-])OP(=O)([O-])OC[C@H]3O[C@@H](n4cnc5c(N)ncnc54)[C@H](O)[C@@H]3O)c2cc1C
- H(+) [hydron]: CHEBI:15378; formula H, charge 1; SMILES [H+]
Right side:
- FADH2 [FADH2(2−)]: CHEBI:58307; formula C27H33N9O15P2, charge -2; SMILES Cc1cc2c(cc1C)N(C[C@H](O)[C@H](O)[C@H](O)COP(=O)([O-])OP(=O)([O-])OC[C@H]1O[C@@H](n3cnc4c(N)ncnc43)[C@H](O)[C@@H]1O)c1[nH]c(=O)[nH]c(=O)c1N2
- 2-oxoglutarate [2-oxoglutarate(2−)]: CHEBI:16810; formula C5H4O5, charge -2; SMILES O=C([O-])CCC(=O)C(=O)[O-]
Reaction SMILES (left to right): O=C([O-])CC[C@H](O)C(=O)[O-].CC1=CC2=C(C=C1C)N(C[C@H](O)[C@H](O)[C@H](O)COP(=O)([O-])OP(=O)([O-])OC[C@H]1O[C@@H](N3C=NC4=C3N=CN=C4N)[C@H](O)[C@@H]1O)C1=NC(=O)[N-]C(=O)C1=N2.[H+]>>CC1=CC2=C(C=C1C)N(C[C@H](O)[C@H](O)[C@H](O)COP(=O)([O-])OP(=O)([O-])OC[C@H]1O[C@@H](N3C=NC4=C3N=CN=C4N)[C@H](O)[C@@H]1O)C1=C(N2)C(=O)NC(=O)N1.O=C([O-])CCC(=O)C(=O)[O-]
Status: approved, chemically balanced.
Gene Ontology function: GO:0047545 (S)-2-hydroxyglutarate dehydrogenase activity
Cross-references: Reactome R-HSA-880050.3
Specific form of: (S)-2-hydroxyglutarate + A = 2-oxoglutarate + AH2 (RHEA:21252); 2-hydroxyglutarate + FAD + H(+) = FADH2 + 2-oxoglutarate (RHEA:25261)

Literature: PMID:23334546, PMID:16005139
